# Rv0880 regulon

Organism: Mycobacterium tuberculosis H37Rv
Source: CoryneRegNet 7

Repressed targets (3):
- fadD9 (Rv2590), fatty-acid--CoA ligase FadD9: site CGTTAGCTAAAGTA, experimental (Minch et al. 2015), PMID 25581030
Operon starting at Rv0725c
  - Rv0726c, S-adenosylmethionine-dependent methyltransferase: site TTCCTTAGTAAAGTTA, experimental (Minch et al. 2015), PMID 25581030
- Rv2172c, hypothetical protein: site GGTCTGGGCTGACGACAT, experimental (Minch et al. 2015), PMID 25581030

Regulator gene: HTH-type transcriptional regulator
